SEED subsystem: Respiratory dehydrogenases 1

A scenario is the conversion of a defined substrate into a defined product. Each reaction list is pooled over the scenarios named above it and their alternative paths, so a single conversion may use only some of its reactions.

Scenario: NADH ubiquinone oxidation
  NAD + Methanol <=> NADH + Formaldehyde + H+ (EC 1.1.1.244)
  Glycerone-phosphate + FADH2 => FAD + Glycerol-3-phosphate (EC 1.1.5.3, 1.1.99.5)
  NAD + Glycerol <=> NADH + H+ + Glycerone (EC 1.1.1.6)
  L-Proline + A <=> 1-Pyrroline-5-carboxylate + AH2 (EC 1.5.99.8)
  NAD + QH2 <=> NADH + H+ + Q (EC 1.6.5.3, 1.6.5.8, 1.6.5.9)